MNXR169632: reaction in the MetaNetX namespace

Reaction: cytidine(49) in tRNA(Asp) + S-adenosyl-L-methionine = 5-methylcytidine(49) in tRNA(Asp) + S-adenosyl-L-homocysteine
Not balanced or not checked.

The same reaction in each source database:
- Rhea 51180: cytidine(49) in tRNA(Asp) + S-adenosyl-L-methionine = 5-methylcytidine(49) in tRNA(Asp) + S-adenosyl-L-homocysteine + H(+)
